# Amprenavir Predicted Metabolism Pathway (SMP0174514, PW176183)

Organism: Homo sapiens
Category: Metabolite Pathway / Metabolic

## Description
Metabolites of Amprenavir are predicted with biotransformer.

## Proteins
Cytochrome P450 3A4 (CYP3A4, P08684)

## Compounds and other labels in the diagram
Amprenavir; Liver

## References
PMID 35536252, PMID 11181494, PMID 3460094, PMID 3267210